belvarafenib
Type: synthetic organic

Targets:
1. B-Raf proto-oncogene, serine/threonine kinase [BRAF] (inhibitor, inhibition; pIC50 8.1; human)
2. B-Raf proto-oncogene, serine/threonine kinase [BRAF] (inhibitor, inhibition; pIC50 7.2; human)
3. Raf-1 proto-oncogene, serine/threonine kinase [RAF1] (inhibitor, inhibition; pIC50 8.3; human)